Organism: Vibrio shilonii AK1
Source: RegPrecise 3
Regulator type: RNA regulatory element
Size: 5 genes in 1 operons
Method: comparative genomics reconstruction; positions are relative to the first gene's start codon

Regulated operons:
- moaA-moaB-moaC-moaD-moaE. Element: AACTGCCATAACTCC... at -125 (score 95.1). Genes: moaA (VSAK1_03680): Molybdenum cofactor biosynthesis protein MoaA; moaB (VSAK1_03685): Molybdenum cofactor biosynthesis protein MoaB; moaC (VSAK1_03690): Molybdenum cofactor biosynthesis protein MoaC; moaD (VSAK1_03695): Molybdenum cofactor biosynthesis protein MoaD; moaE (VSAK1_03700): Molybdenum cofactor biosynthesis protein MoaE.

Regulon: MOCO_RNA_motif regulon
Biological process: Molybdopterin biosynthesis; Molybdenum homeostasis
Effector: Molybdenum
Regulator family: RF01055
Regulog: MOCO_RNA_motif - Vibrionales
